Left side:
- bisucaberin B [bisucaberin B zwitterion]: CHEBI:229779; formula C18H34N4O7, charge 0; SMILES [NH3+]CCCCCN(O)C(=O)CCC(=O)NCCCCCN(O)C(=O)CCC(=O)[O-]
- ATP [ATP(4−)]: CHEBI:30616; formula C10H12N5O13P3, charge -4; SMILES Nc1ncnc2c1ncn2[C@@H]1O[C@H](COP(=O)([O-])OP(=O)([O-])OP(=O)([O-])[O-])[C@@H](O)[C@H]1O
Right side:
- bisucaberin [1,12-Dihydroxy-1,6,12,17-tetraazacyclodocosane-2,5,13,16-tetrone]: CHEBI:177848; formula C18H32N4O6, charge 0; SMILES O=C1CCC(=O)N(O)CCCCCNC(=O)CCC(=O)N(O)CCCCCN1
- AMP [adenosine 5'-monophosphate(2−)]: CHEBI:456215; formula C10H12N5O7P, charge -2; SMILES Nc1ncnc2c1ncn2[C@@H]1O[C@H](COP(=O)([O-])[O-])[C@@H](O)[C@H]1O
- diphosphate [diphosphate(3−)]: CHEBI:33019; formula HO7P2, charge -3; SMILES O=P([O-])([O-])OP(=O)([O-])O
- H(+) [hydron]: CHEBI:15378; formula H, charge 1; SMILES [H+]
Reaction SMILES (left to right): [NH3+]CCCCCN(O)C(=O)CCC(=O)NCCCCCN(O)C(=O)CCC(=O)[O-].NC1=NC=NC2=C1N=CN2[C@@H]1O[C@H](COP(=O)([O-])OP(=O)([O-])OP(=O)([O-])[O-])[C@@H](O)[C@H]1O>>O=C1CCC(=O)N(O)CCCCCNC(=O)CCC(=O)N(O)CCCCCN1.NC1=NC=NC2=C1N=CN2[C@@H]1O[C@H](COP(=O)([O-])[O-])[C@@H](O)[C@H]1O.O=P([O-])([O-])OP(=O)([O-])O.[H+]
Status: approved, chemically balanced.

Enzymes curated in Swiss-Prot (1 proteins, 1 organisms):
- Aliivibrio salmonicida (strain LFI1238) (Vibrio salmonicida (strain LFI1238)): bibC, Bisucaberin biosynthesis protein C (B6EP94; physiological direction left-to-right; experimental; PMID:18956041)

Literature: PMID:18956041

These participants make up RHEA:79299: bisucaberin B + ATP = bisucaberin + AMP + diphosphate + H(+)
Cross-references: MetaCyc RXN-11013
Comment: RHEA:79299 part of RHEA:79291
